superpathway of purine deoxyribonucleosides degradation

Organism: Escherichia coli K-12 MG1655
Source: EcoCyc 27.1

Identifier: PWY0-1297
Pathway class: Nucleosides and Nucleotides Degradation
Sub-pathways: purine deoxyribonucleosides degradation I; 2-deoxy-α-D-ribose 1-phosphate degradation
Linked pathways: 2'-deoxyguanosine -> H+ [out] + a nucleoside [out] => H+ [in] + a nucleoside [in]; 2'-deoxyadenosine -> H+ [out] + a nucleoside [out] => H+ [in] + a nucleoside [in]; acetyl-CoA -> TCA cycle I (prokaryotic); D-glyceraldehyde 3-phosphate -> glycolysis I (from glucose 6-phosphate)
Evidence: experimental

Summary:
E. coli can use all three naturally occurring purine deoxyribonucleosides (deoadenosine, deoxyguanosine, and deoxyinosine) as total sources of carbon and energy. All are cleaved by the same deoD-encoded phosphorylase, yielding the corresponding bases (adenine, guanine and hypoxanthine) and D-deoxyribose-1-phosphate, which is converted to D-deoxyribose-5-phosphate by a mutase that also can utilize D-ribose-1-phosphate as a substrate. A specific aldolase splits D-deoxyribose-5-phosphate, yielding D-glyceraldehyde-3-phosphate, which enters central metabolism through the glycolytic pathway, and acetaldehyde, which must be converted to acetyl-CoA before it can enter central metabolism. 

Although E. coli is able to utilize the deoxyribose moiety of deoxyribonucleosides, it is unable to utilize exogenously supplied deoxyribose; however, the closely related organism Salmonella typhimurium can.

The amino nitrogen of adenine and guanine but not the nitrogen atoms in the purine bases can serve as total sources of nitrogen for E. coli. 

Review: Linn, E.C.C. Dissimilatory Pathways for Sugars, Polyols, and Carboxylates. E. coli and Salmonella, F.C. Neidhardt, Ed.

Steps:
[purine deoxyribonucleosides degradation I]
1. H+ + H2O + 2'-deoxyadenosine => ammonium + 2'-deoxyinosine (EC 3.5.4.4; ADDALT-RXN)
   enzyme: deoxyadenosine deaminase, encoded by add (b1623); Km 2'-deoxyadenosine 40 µM; evidence: experimental, PMID 357905
2. 2'-deoxyinosine + phosphate <=> hypoxanthine + 2-deoxy-α-D-ribose 1-phosphate (EC 2.4.2.1; DEOXYINOPHOSPHOR-RXN)
   enzyme: deoxyinosine phosphorylase, encoded by deoD (b4384); Km 2'-deoxyinosine 106 µM, hypoxanthine 26.6 µM; evidence: experimental, PMID 810659, 235429
3. 2'-deoxyguanosine + phosphate <=> guanine + 2-deoxy-α-D-ribose 1-phosphate (EC 2.4.2.1; DEOXYGUANPHOSPHOR-RXN)
   enzyme: deoxyguanosine phosphorylase, encoded by deoD (b4384); inhibited by adenosine (competitive); Km 2'-deoxyguanosine 98.5 µM; evidence: experimental, PMID 3089333, 235429
4. 2'-deoxyadenosine + phosphate <=> adenine + 2-deoxy-α-D-ribose 1-phosphate (EC 2.4.2.1; DEOXYADENPHOSPHOR-RXN)
   enzyme: deoxyadenosine phosphorylase, encoded by deoD (b4384); Km adenine 40 µM; evidence: experimental, PMID 235429
   follows step 2
[2-deoxy-α-D-ribose 1-phosphate degradation]
5. 2-deoxy-α-D-ribose 1-phosphate <=> 2-deoxy-D-ribose-5-phosphate (EC 5.4.2.7; D-PPENTOMUT-RXN)
   enzyme: deoxyribose 1,5-phosphomutase, encoded by deoB (b4383); cofactors: Mn2+; activated by α-D-ribose 1,5-bisphosphate, β-glucose 1,6-bisphosphate; inhibited by phosphate, Cd2+, Zn2+, Fe2+, sulfate, Fe3+, Cu2+, Ca2+; Km 2-deoxy-α-D-ribose 1-phosphate 13 µM; evidence: experimental, PMID 1089430, 4992818, 4919987. Note: Inhibition by phosphate is pH dependent [PMID 4992818].
6. 2-deoxy-D-ribose-5-phosphate <=> acetaldehyde + D-glyceraldehyde 3-phosphate (EC 4.1.2.4; DEOXYRIBOSE-P-ALD-RXN)
   enzyme: deoxyribose-phosphate aldolase, encoded by deoC (b4381); inhibited by 1-propanal, chloral hydrate, 1-octanol; Km 2-deoxy-D-ribose-5-phosphate 640 µM; kcat 2-deoxy-D-ribose-5-phosphate 68 /s; evidence: experimental, PMID 11598300, 12980976. Note: Experiments in [PMID 12980976] were performed with the enzyme from E. coli B.
7. NAD+ + coenzyme A + acetaldehyde <=> H+ + NADH + acetyl-CoA (EC 1.2.1.10; ACETALD-DEHYDROG-RXN)
   enzyme: acetaldehyde dehydrogenase (acetylating), encoded by mhpF (b0351); inhibited by acetaldehyde (competitive); Km acetaldehyde 38000 µM, coenzyme A 90 µM, NAD+ 250 µM; kcat acetaldehyde 15.7 /s; evidence: computational, experimental, PMID 9098055, 23237860, 19915031, 24269999, 26384570
   enzyme: acetaldehyde dehydrogenase, encoded by adhE (b1241); activated by a thiol, 3-pyridinecarboxaldehyde adenine dinucleotide, NAD+; inhibited by AMP, ADP-D-ribose, AMP (competitive), guaiacol, benzaldehyde (competitive); Km acetaldehyde 5400 µM; evidence: experimental, PMID 6752127, 10612730, 10922373, 7033467, 17280641. Note: The data from [PMID 4301680] and [PMID 7034777] are for E. coli B using partially purified AdhE, and purified AdhE, respectively. Non-substrates included chloral, formaldehyde, benzaldehyde, and D,L-glyceraldehyde. The substrate butanal was 30-40% as active as acetaldehyde, and propanal was 60% as active [PMID 4301680].
   enzyme: acetaldehyde dehydrogenase, encoded by eutE (b2455); evidence: experimental, PMID 24269999, 26384570

Genes (7): add, deoD, deoB, deoC, mhpF, adhE, eutE
